Signed pathway graph from NCI-PID. Organism: Homo sapiens.

- SUMO1 activates or gives rise to (+) SUMO1
- NPC activates or gives rise to (+) Ran/GTP/Exportin 1/HDAC1; Ran/GTP/Exportin 1/HDAC4
- NPC/RanGAP1/SUMO1 is a complex of NPC, SUMO1, RANGAP1
- NPC/RanGAP1/SUMO1/RanBP2/Ubc9 is a complex of UBE2I, RANBP2, NPC/RanGAP1/SUMO1
- MDM2/SUMO1 is a complex of NPC/RanGAP1/SUMO1/RanBP2/Ubc9, SUMO1, MDM2
- MDM2/SUMO1/SUMO1 is a complex of PIASxBeta, PIAS1, SUMO1, MDM2/SUMO1
- Ran/GTP/Exportin 1/HDAC1 is a complex of HDAC1, Ran/GTP/Exportin 1
- SUMO1/HDAC1 is a complex of Gam1, NPC/RanGAP1/SUMO1/RanBP2/Ubc9, SUMO1, Ran/GTP/Exportin 1/HDAC1
- Ran/GTP/Exportin 1/HDAC4 is a complex of HDAC4, Ran/GTP/Exportin 1
- SUMO1/HDAC4 is a complex of NPC/RanGAP1/SUMO1/RanBP2/Ubc9, SUMO1, Ran/GTP/Exportin 1/HDAC4
- Ran/GTP is a complex of Ran/GTP/Exportin 1
- Ran/GTP/Exportin 1 is a complex of XPO1, Ran/GTP, Ran/GTP/Exportin 1/HDAC4, SUMO1, Ran/GTP/Exportin 1/HDAC1
- Ran/GTP/Exportin 1 activates or gives rise to (+) Ran/GTP/Exportin 1
- XPO1 is released or formed from NPC/RanGAP1/SUMO1/RanBP2/Ubc9, Ran/GTP/Exportin 1

Genes (9): HDAC1, HDAC4, MDM2, PIAS1, RANBP2, RANGAP1, SUMO1, UBE2I, XPO1

Pathway: Sumoylation by RanBP2 regulates transcriptional repression